Lipoprotein biosynthesis (diacylglyceryl transfer) in Fusobacterium nucleatum subsp. nucleatum (strain ATCC 25586 / DSM 15643 / BCRC 10681 / CIP 101130 / JCM 8532 / KCTC 2640 / LMG 13131 / VPI 4355)

Class: Protein modification

Member: Phosphatidylglycerol--prolipoprotein diacylglyceryl transferase, gene lgt (FN0489), UniProt Q8R6A3, EC 2.5.1.145
  L-cysteinyl-[prolipoprotein] + a 1,2-diacyl-sn-glycero-3-phospho-(1'-sn-glycerol) = an S-1,2-diacyl-sn-glyceryl-L-cysteinyl-[prolipoprotein] + sn-glycerol 1-phosphate + H(+) [RHEA:56712]
  Location: Cell inner membrane; Multi-pass membrane protein
  Evidence for the pathway: by sequence model
